Reaction: a reduced electron-transfer flavoprotein + a 4-saturated (2E)-enoyl-CoA = an oxidized electron-transfer flavoprotein + a 2,3,4-saturated fatty acyl CoA
Not balanced or not checked.
Compounds:
- a reduced electron-transfer flavoprotein (MNXM2229; metacycM:ETF-Reduced), C13H13N4O2*, charge 0, SMILES [*]CN1C2=C(C=C(C)C(C)=C2)NC2=C1NC(=O)NC2=O
- a 4-saturated (2E)-enoyl-CoA (MNXM728526; chebi:85097), C25H35N7O17P3S*, charge -4, SMILES [*]C/C=C/C(=O)SCCNC(=O)CCNC(=O)[C@H](O)C(C)(C)COP(=O)([O-])OP(=O)([O-])OC[C@H]1O[C@@H](N2C=NC3=C2N=CN=C3N)[C@H](O)[C@@H]1OP(=O)([O-])[O-]
- an oxidized electron-transfer flavoprotein (MNXM53428; metacycM:ETF-Oxidized), C13H10N4O2*, charge -1, SMILES [*]CN1C2=CC(C)=C(C)C=C2N=C2C(=O)[N-]C(=O)N=C21
- a 2,3,4-saturated fatty acyl CoA (MNXM728069; chebi:71626), C25H37N7O17P3S*, charge -4, SMILES [*]CCCC(=O)SCCNC(=O)CCNC(=O)[C@H](O)C(C)(C)COP(=O)([O-])OP(=O)([O-])OC[C@H]1O[C@@H](N2C=NC3=C2N=CN=C3N)[C@H](O)[C@@H]1OP(=O)([O-])[O-]

The same reaction in each source database:
- MetaCyc: a 2,3,4-saturated fatty acyl CoA + an oxidized electron-transfer flavoprotein + H+ => a (2E)-2-enoyl-CoA + a reduced electron-transfer flavoprotein
- MetaCyc: a short-chain 2,3,4-saturated fatty acyl CoA + an oxidized electron-transfer flavoprotein + H+ => a short-chain (2E)-2-enoyl-CoA + a reduced electron-transfer flavoprotein

Names: acyl coenzyme A dehydrogenase; acyl-CoA:acceptor 2,3-oxidoreductase; fatty acyl coenzyme A dehydrogenase; fatty-acyl-CoA dehydrogenase; general acyl CoA dehydrogenase; long-chain acyl coenzyme A dehydrogenase; long-chain acyl-CoA dehydrogenase; medium-chain acyl-coenzyme A dehydrogenase; short-chain acyl-CoA dehydrogenase
EC numbers: 1.3.8; 1.3.8.1 (short-chain acyl-CoA dehydrogenase)
Source identifiers: MetaCyc ACYLCOADEHYDROG-RXN, MetaCyc RXN-13449
MetaNetX MNXR115669
